Ortholog: proteasome accessory factor A
KEGG ortholog K13571
Symbol: pafA
EC: 6.3.1.19

## Reactions catalysed
- ATP + Prokaryotic ubiquitin-like protein + Protein lysine <=> ADP + Orthophosphate + Pupylated protein (R11207)

## Functional classification
- KEGG Orthology (KO) > Brite Hierarchies > Protein families: genetic information processing > Proteasome
- Enzymes > 6. Ligases > 6.3  Forming carbon-nitrogen bonds > 6.3.1  Acid-D-ammonia (or amine) ligases (amide synthases) > 6.3.1.19  prokaryotic ubiquitin-like protein ligase
- Proteasome > Prokaryotic proteasome > Bacterial regulatory particles

## Genes in model organisms
- Mycobacterium tuberculosis H37Rv: pafA

## References
- Festa RA et al. Characterization of the proteasome accessory factor (paf) operon in Mycobacterium tuberculosis. J Bacteriol 189:3044-50 (2007) doi:10.1128/JB.01597-06
- Imkamp F et al. Deletion of dop in Mycobacterium smegmatis abolishes pupylation of protein substrates in vivo. Mol Microbiol 75:744-54 (2010) doi:10.1111/j.1365-2958.2009.07013.x
